A lipid-related gene of Rattus norvegicus (LIPID MAPS Proteome Database).

EC Number: 2.4.1.40
Summary: histo-blood group protein with A- and B-transferase activities [RGD, Feb 2006]
Catalytic Activity: UDP-alpha-D-galactose + alpha-L-fucosyl- (1->2)-D-galactosyl-R = UDP + alpha-D-galactosyl-(1->3)-(alpha-L- fucosyl-(1->2))-D-galactosyl-R.
Catalytic Activity: UDP-N-acetyl-alpha-beta-D-galactosamine + glycoprotein-alpha-L-fucosyl-(1->2)-D-galactose = UDP + glycoprotein-N-acetyl-alpha-D-galactosaminyl-(1->3)-(alpha-L- fucosyl-(1->2))-beta-D-galactose.
Cofactor: Name=Mn(2+); Xref=ChEBI:CHEBI:29035; Evidence= ; Note=Binds 1 Mn(2+) ion per subunit. ;
Function: Posseses strong A transferase activity and a weak B transferase activity
Induction: During a Nippostrongylus brasiliensis parasite infection. The expression is a transient event, with a maximum at day 6 of the 13-day-long infection
Pathway: Protein modification; protein glycosylation.
Similarity: Belongs to the glycosyltransferase 6 family
Subcellular Location: Golgi apparatus, Golgi stack membrane; Single-pass type II membrane protein. Secreted. Note=Membrane- bound form in trans cisternae of Golgi. Secreted into the body fluid (By similarity)
Tissue Specificity: Tongue, esophagus, large intestine, stomach, caecum, pancreas, uterus, seminal vesicle, submaxillary gland, parotid gland, thyroid gland, parathyroid gland, salivary gland and thymus (at protein level). Esophagus, large intestine, stomach, kidney, urinary bladder, uterus and thymus
KEGG pathways: Glycosphingolipid biosynthesis - lacto and neolacto series; Metabolic pathways
GO function: fucosylgalactoside 3-alpha-galactosyltransferase activity (IEA); glycoprotein-fucosylgalactoside alpha-N-acetylgalactosaminyltransferase activity (IDA); metal ion binding (IEA)
GO process: defense response to bacterium (IEP); protein glycosylation (IEA)
GO component: Golgi apparatus (IEA); extracellular region (IEA); integral component of membrane (IEA)
Domains: Glycosyl transferase, family 6; Nucleotide-diphospho-sugar transferases

Name of this entry: Gbgt1, globoside alpha-1,3-N-acetylgalactosaminyltransferase 1 (Rattus norvegicus).